D-tagatose 6-phosphate degradation in Streptococcus pneumoniae (strain ATCC BAA-255 / R6)

Class: Carbohydrate metabolism

Sub-pathway: D-glyceraldehyde 3-phosphate and glycerone phosphate from D-tagatose 6-phosphate
Step 1 of 2: Tagatose-6-phosphate kinase, gene lacC (spr1074), UniProt Q8DPP1, EC 2.7.1.144
  D-tagatofuranose 6-phosphate + ATP = D-tagatofuranose 1,6-bisphosphate + ADP + H(+) [RHEA:12420]
  Evidence for the pathway: by sequence model
Step 2 of 2: Tagatose 1,6-diphosphate aldolase, gene lacD (spr1073), UniProt Q8DPP2, EC 4.1.2.40
  D-tagatofuranose 1,6-bisphosphate = D-glyceraldehyde 3-phosphate + dihydroxyacetone phosphate [RHEA:22948]
  Evidence for the pathway: by sequence model
